Glycan: S4GGnM
KEGG glycan G00853
Also called: (GalNAc)1 (GlcNAc)1 (Man)1 (S)1

## Properties
Mass: 666.6
Composition: (GalNAc)1 (GlcNAc)1 (Man)1 (S)1

## Classification
Glycan epitopes [br08111.html]
